Pathway figure: Molecular events shown by associated predicates
Paper: PASBio: predicate-argument structures for event extraction in molecular biology. Tuangthong Wattarujeekrit, et al. BMC Bioinformatics. 2004;5:155-155. PMC535924, F3
Text mining of the figure suggests these Homo sapiens genes: GRB2, IRS1, ELK1, SRF
Text mining of the figure suggests these Mus musculus genes: Grb2, ras, Elk1, Srf

Caption: Molecular events shown by associated predicates. The figure shows a hypothetical signal transduction pathway of an idealized cell. The signal is triggered at the outer membrane ligand-binding to receptor dimers. This signal is mediated (by various proteins) to the nucleus of the cell using various events (protein-protein interactions, phosphorylation etc.) and initiates transcription of a gene. The protein product (after splicing, translation and synthesis) of the gene inhibits receptor signaling. Thus, it regulates its own expression levels via a negative feedback loop. The direction of information flow is shown with arrows. Cell compartments, molecular entities and predicates describing various events are shown. The predicates analyzed in this work aim to cover events in gene expression, regulation and signaling processes.
